14-deoxy-11,12-didehydroandrographolide
Mus musculus, Comparative Toxicogenomics Database, MeSH C495626

14-deoxy-11,12-didehydroandrographolide results in increased expression of mRNA:
- Cyp1a1 (PMID 21963808)

Interactions in context:
- 14-deoxy-11,12-didehydroandrographolide inhibits the reaction [[1-Methyl-3-isobutylxanthine co-treated with Dexamethasone co-treated with INS1 protein] results in increased expression of CCND1 protein] (PMID 30248417)
- dorsomorphin inhibits the reaction [14-deoxy-11,12-didehydroandrographolide inhibits the reaction [[1-Methyl-3-isobutylxanthine co-treated with Dexamethasone co-treated with INS1 protein] results in increased phosphorylation of CCND1 protein]] (PMID 30248417)
- 14-deoxy-11,12-didehydroandrographolide inhibits the reaction [[1-Methyl-3-isobutylxanthine co-treated with Dexamethasone co-treated with INS1 protein] results in increased expression of CCNE1 protein] (PMID 30248417)
- 14-deoxy-11,12-didehydroandrographolide inhibits the reaction [[1-Methyl-3-isobutylxanthine co-treated with Dexamethasone co-treated with INS1 protein] results in increased expression of CDK2 protein] (PMID 30248417)
- dorsomorphin inhibits the reaction [14-deoxy-11,12-didehydroandrographolide inhibits the reaction [[1-Methyl-3-isobutylxanthine co-treated with Dexamethasone co-treated with INS1 protein] results in increased phosphorylation of CDK2 protein]] (PMID 30248417)
- 14-deoxy-11,12-didehydroandrographolide inhibits the reaction [[1-Methyl-3-isobutylxanthine co-treated with Dexamethasone co-treated with INS1 protein] results in increased expression of CDK6 protein] (PMID 30248417)
- dorsomorphin inhibits the reaction [14-deoxy-11,12-didehydroandrographolide inhibits the reaction [[1-Methyl-3-isobutylxanthine co-treated with Dexamethasone co-treated with INS1 protein] results in increased phosphorylation of CDK6 protein]] (PMID 30248417)
- 14-deoxy-11,12-didehydroandrographolide inhibits the reaction [[1-Methyl-3-isobutylxanthine co-treated with Dexamethasone co-treated with INS1 protein] promotes the reaction [CREB1 protein binds to CEBPB promoter]] (PMID 30248417)
- 14-deoxy-11,12-didehydroandrographolide inhibits the reaction [[1-Methyl-3-isobutylxanthine co-treated with Dexamethasone co-treated with INS1 protein] results in increased expression of CEBPB mRNA] (PMID 30248417)
- 14-deoxy-11,12-didehydroandrographolide inhibits the reaction [[1-Methyl-3-isobutylxanthine co-treated with Dexamethasone co-treated with INS1 protein] results in increased phosphorylation of CEBPB protein] (PMID 30248417)
- 14-deoxy-11,12-didehydroandrographolide inhibits the reaction [[1-Methyl-3-isobutylxanthine co-treated with Dexamethasone co-treated with INS1 protein] results in increased phosphorylation of CREB1 protein] (PMID 30248417)
- beta-Naphthoflavone promotes the reaction [14-deoxy-11,12-didehydroandrographolide results in increased expression of CYP1A1 mRNA] (PMID 21963808)
- 14-deoxy-11,12-didehydroandrographolide inhibits the reaction [[1-Methyl-3-isobutylxanthine co-treated with Dexamethasone co-treated with INS1 protein] results in increased phosphorylation of EIF4EBP1 protein] (PMID 30248417)
- dorsomorphin inhibits the reaction [14-deoxy-11,12-didehydroandrographolide inhibits the reaction [[1-Methyl-3-isobutylxanthine co-treated with Dexamethasone co-treated with INS1 protein] results in increased phosphorylation of EIF4EBP1 protein]] (PMID 30248417)
- 14-deoxy-11,12-didehydroandrographolide inhibits the reaction [[1-Methyl-3-isobutylxanthine co-treated with Dexamethasone co-treated with INS1 protein] results in increased expression of FASN mRNA] (PMID 30248417)
- 14-deoxy-11,12-didehydroandrographolide inhibits the reaction [[1-Methyl-3-isobutylxanthine co-treated with Dexamethasone co-treated with INS1 protein] results in increased expression of FASN protein] (PMID 30248417)
- 14-deoxy-11,12-didehydroandrographolide inhibits the reaction [[1-Methyl-3-isobutylxanthine co-treated with Dexamethasone co-treated with INS1 protein] results in increased phosphorylation of GSK3B protein] (PMID 30248417)
- [14-deoxy-11,12-didehydroandrographolide co-treated with 1-Methyl-3-isobutylxanthine co-treated with Dexamethasone co-treated with INS1 protein] results in increased phosphorylation of RPTOR protein (PMID 30248417)
- 14-deoxy-11,12-didehydroandrographolide inhibits the reaction [[1-Methyl-3-isobutylxanthine co-treated with Dexamethasone co-treated with INS1 protein] results in increased expression of PPARG mRNA] (PMID 30248417)
- 14-deoxy-11,12-didehydroandrographolide inhibits the reaction [[1-Methyl-3-isobutylxanthine co-treated with Dexamethasone co-treated with INS1 protein] results in increased expression of PPARG protein] (PMID 30248417)
- 14-deoxy-11,12-didehydroandrographolide inhibits the reaction [[1-Methyl-3-isobutylxanthine co-treated with Dexamethasone co-treated with INS1 protein] results in increased expression of SCD1 mRNA] (PMID 30248417)
- 14-deoxy-11,12-didehydroandrographolide inhibits the reaction [[1-Methyl-3-isobutylxanthine co-treated with Dexamethasone co-treated with INS1 protein] results in increased expression of SCD1 protein] (PMID 30248417)
- 14-deoxy-11,12-didehydroandrographolide inhibits the reaction [[1-Methyl-3-isobutylxanthine co-treated with Dexamethasone co-treated with INS1 protein] results in increased expression of SREBF1 mRNA] (PMID 30248417)
- 14-deoxy-11,12-didehydroandrographolide inhibits the reaction [[1-Methyl-3-isobutylxanthine co-treated with Dexamethasone co-treated with INS1 protein] results in increased expression of SREBF1 protein] (PMID 30248417)
- 14-deoxy-11,12-didehydroandrographolide inhibits the reaction [[1-Methyl-3-isobutylxanthine co-treated with Dexamethasone co-treated with INS1 protein] results in increased phosphorylation of MAPK1 protein] (PMID 30248417)
- 14-deoxy-11,12-didehydroandrographolide inhibits the reaction [[1-Methyl-3-isobutylxanthine co-treated with Dexamethasone co-treated with INS1 protein] results in increased phosphorylation of MAPK3 protein] (PMID 30248417)
- 14-deoxy-11,12-didehydroandrographolide inhibits the reaction [[1-Methyl-3-isobutylxanthine co-treated with Dexamethasone co-treated with INS1 protein] results in increased phosphorylation of PRKACA protein] (PMID 30248417)
- 14-deoxy-11,12-didehydroandrographolide inhibits the reaction [[1-Methyl-3-isobutylxanthine co-treated with Dexamethasone co-treated with INS1 protein] results in increased phosphorylation of RPS6KB1 protein] (PMID 30248417)
- dorsomorphin inhibits the reaction [[14-deoxy-11,12-didehydroandrographolide co-treated with 1-Methyl-3-isobutylxanthine co-treated with Dexamethasone co-treated with INS1 protein] results in increased phosphorylation of RPTOR protein] (PMID 30248417)
- dorsomorphin inhibits the reaction [14-deoxy-11,12-didehydroandrographolide inhibits the reaction [[1-Methyl-3-isobutylxanthine co-treated with Dexamethasone co-treated with INS1 protein] results in increased phosphorylation of RPS6KB1 protein]] (PMID 30248417)

Effects on cell and tissue processes:
- 14-deoxy-11,12-didehydroandrographolide inhibits the reaction [[1-Methyl-3-isobutylxanthine co-treated with Dexamethasone co-treated with INS1 protein] results in increased fat cell differentiation], in 3T3-L1 Cells (PMID 30248417)
- 14-deoxy-11,12-didehydroandrographolide results in decreased fat cell differentiation, in 3T3-L1 Cells (PMID 30248417)
- 14-deoxy-11,12-didehydroandrographolide inhibits the reaction [[1-Methyl-3-isobutylxanthine co-treated with Dexamethasone co-treated with INS1 protein] results in increased lipid biosynthetic process], in 3T3-L1 Cells (PMID 30248417)
- 14-deoxy-11,12-didehydroandrographolide results in decreased lipid biosynthetic process, in 3T3-L1 Cells (PMID 30248417)
- 14-deoxy-11,12-didehydroandrographolide inhibits the reaction [[1-Methyl-3-isobutylxanthine co-treated with Dexamethasone co-treated with INS1 protein] results in increased mitotic S phase], in 3T3-L1 Cells (PMID 30248417)
